A KEGG reference pathway (all organisms)

[Interactions and regulation]
  RAPTOR binds MTOR.
  MTOR binds MLST8.
  The complex of RAPTOR + MTOR + MLST8 inhibits the complex of ULK2 + ATG13 + ATG11 + ATG101 by phosphorylation.
  The complex of RAPTOR + MTOR + MLST8 activates IGBP1.
  IGBP1 activates PPP2C.
  PPP2C inhibits the complex of ULK2 + ATG13 + ATG11 + ATG101 by dephosphorylation.
  ULK2 activates ATG13.
  ATG13 binds ATG101 and ATG11.
  ATG11 binds ATG101.
  PIK3C3 activates 1-Phosphatidyl-D-myo-inositol by phosphorylation.
  ATG10L activates ATG12.
  ATG5 binds ATG12.
  ATG16L1 binds the complex of ATG12 + ATG5.
  The complex of ATG16L1 + ATG12 + ATG5 indirectly activates GABARAP.
  The complex of ATG16L1 + ATG12 + ATG5 activates ATG3.
  ATG3 activates GABARAP.
  ATG4 activates GABARAP.
  ATG4 inhibits the complex of GABARAP + Phosphatidylethanolamine.
  ATG7 activates ATG12 and GABARAP.

[Orthologs on the map]
  phosphatidylinositol 3-kinase (PIK3C3, VPS34, K00914) [EC 2.7.1.137]: human PIK3C3; budding yeast VPS34
  serine/threonine-protein phosphatase 2A catalytic subunit (PPP2C, K04382) [EC 3.1.3.16]: human PPP2CA, PPP2CB; budding yeast PPH21, PPH22
  serine/threonine-protein kinase mTOR (MTOR, FRAP, K07203) [EC 2.7.11.1]: human MTOR; budding yeast TOR1, TOR2
  regulatory associated protein of mTOR (RAPTOR, K07204): human RPTOR; budding yeast KOG1
  target of rapamycin complex subunit LST8 (MLST8, GBL, K08266): human MLST8; budding yeast LST8
  serine/threonine-protein kinase ULK2 (ULK2, ATG1, K08269) [EC 2.7.11.1]: human ULK3, ULK1, ULK2; budding yeast ATG1
  autophagy-related protein 11 (ATG11, K08330): budding yeast ATG11
  autophagy-related protein 13 (ATG13, K08331): human ATG13; budding yeast ATG13
  phosphoinositide-3-kinase, regulatory subunit 4 (PIK3R4, VPS15, K08333) [EC 2.7.11.1]: human PIK3R4; budding yeast VPS15
  beclin (BECN, VPS30, K08334): human BECN2, BECN1; budding yeast VPS30
  ubiquitin-like protein ATG12 (ATG12, K08336): human ATG12; budding yeast ATG12
  ubiquitin-like modifier-activating enzyme ATG7 (ATG7, K08337): human ATG7; budding yeast ATG7
  autophagy-related protein 5 (ATG5, K08339): human ATG5; budding yeast ATG5
  GABA(A) receptor-associated protein (GABARAP, ATG8, K08341): human GABARAP, GABARAPL2, GABARAPL1; budding yeast ATG8
  cysteine protease ATG4 (ATG4, K08342) [EC 3.4.22.-]: human ATG4A, ATG4B, ATG4C, ATG4D; budding yeast ATG4
  ubiquitin-like-conjugating enzyme ATG3 (ATG3, K08343): human ATG3; budding yeast ATG3
  immunoglobulin-binding protein 1 (IGBP1, TAP42, K17606): human IGBP1; budding yeast TAP42
  ubiquitin-like-conjugating enzyme ATG10 (ATG10L, ATG10, K17888): human ATG10
  autophagy-related protein 16-1 (ATG16L1, K17890): human ATG16L1
  autophagy-related protein 2 (ATG2, K17906): human ATG2A, ATG2B; budding yeast ATG2
  autophagy-related protein 9 (ATG9, K17907): human ATG9B, ATG9A; budding yeast ATG9
  autophagy-related protein 18 (WIPI1_2, ATG18, K17908): human WIPI2, WIPI1; budding yeast ATG18, ATG21
  autophagy-related protein 101 (ATG101, K19730): human ATG101

[Compounds]
  Phosphatidylethanolamine (C00350)
  1-Phosphatidyl-D-myo-inositol (C01194)
  1-Phosphatidyl-1D-myo-inositol 3-phosphate (C04549)

The pathway described above: Autophagy - other
KEGG reference pathway map04136
Class: Cellular Processes > Transport and catabolism

Autophagy is a degradative pathway for the removal of cytoplasmic materials in eukaryotic cells, and is characterized by the formation of a double-membrane structure called the autophagosome, either in a housekeeping capacity or during stress and senescence. The process of autophagy could be divided into several stages: induction, vesicle nucleation, elongation and closure, and fusion and digestion. Most essential autophagic machineries are conserved throughout eukaryotes (see map04140 for animals and map04138 for fungi). This map is for other eukaryotes including plants and protists, where autophagy related genes (ATGs) play similar roles in the life cycle. However, autophagy has been relatively less studied in lower eukaryotes.

[Cross-references]
  GO: 0006914

[References]
  Duszenko M et al. Autophagy in protists. Autophagy 7:127-58 (2011) doi:10.4161/auto.7.2.13310
  Avin-Wittenberg T et al. Variations on a theme: plant autophagy in comparison to yeast and mammals. Protoplasma 249:285-99 (2012) doi:10.1007/s00709-011-0296-z
  Liu Y and Bassham DC. Autophagy: pathways for self-eating in plant cells. Annu Rev Plant Biol 63:215-37 (2012) doi:10.1146/annurev-arplant-042811-105441
  Yoshimoto K. Beginning to understand autophagy, an intracellular self-degradation system in plants. Plant Cell Physiol 53:1355-65 (2012) doi:10.1093/pcp/pcs099
  Li F et al. AUTOPHAGY-RELATED11 plays a critical role in general autophagy- and senescence-induced mitophagy in Arabidopsis. Plant Cell 26:788-807 (2014) doi:10.1105/tpc.113.120014
  Michaeli S et al. Autophagy in Plants--What's New on the Menu? Trends Plant Sci 21:134-44 (2016) doi:10.1016/j.tplants.2015.10.008
  Yang X and Bassham DC. New Insight into the Mechanism and Function of Autophagy in Plant Cells. Int Rev Cell Mol Biol 320:1-40 (2015) doi:10.1016/bs.ircmb.2015.07.005
  PubMed ids linked to this entry: 20962583, 21660427, 22242963, 22764279, 24563201, 26598298, 26614870
